Organism: Homo sapiens

Complexes listed under this subunit:
- HT_DM_Cluster515: POLR3G, POLR3GL, [this subunit] [Compleat; PMID 22036573]

Subunit: POLR3F